1,7-dihydroxy-6,8-dimethoxy-2-methylanthraquinone (cpd25767) in ModelSEED biochemistry

formula C17H14O6, charge 0, mass 314.0; SMILES COc1cc2c(c(OC)c1O)C(=O)c1c(ccc(C)c1O)C2=O; InChIKey UKUQUIGVHDWZRU-UHFFFAOYSA-N

MetaCyc CPD-9629

Consumed in:
- 1,7-dihydroxy-6,8-dimethoxy-2-methylanthraquinone => 1,7,8-trihydroxy-6-methoxy-2-methylanthraquinone (rxn28434)
- 1,7-dihydroxy-6,8-dimethoxy-2-methylanthraquinone => 1,4,7-trihydroxy-6,8-dimethoxy-2methylanthraquinone (rxn28435)
- 1,7-dihydroxy-6,8-dimethoxy-2-methylanthraquinone <=> 2,8-dihydroxy-1,3-dimethoxyanthraquinone (rxn28441)